Multiple signaling pathways in Sertoli cells: recent findings in spermatogenesis
Multiple signaling pathways in Sertoli cells: recent findings in spermatogenesis. Fei-Da Ni, et al. Cell Death Dis. 2019 Aug;10(8):541. PMC6637205, Fig. 4

MAPKs consist of JNKs, ERKs, and p38 MAPKs. After MAPKKK is activated by the signal, MAPKK and then MAPK are activated via phosphorylation. The activated MAPK will then phosphorylate its substrates. IL-1α activates via the p38 MAPK pathway, then the phosphorylated p38 MAPK phosphorylates Elk-1 and allows Elk-1 to bind onto TGIF and pSp1 + E2F motifs, which thus stimulates JAM-B transcription (red). Activation of the ERK and JNK pathways induced by TGF-β3 will promote JAM-B mRNA destabilization (orange). When TAB1 and CD2AP both interact with TGF-β3-TGFβRI, the activated p38 MAPK and ERK pathways will downregulate expression of occludin, ZO-1 and cadherin, and disturb SCs-GCs AJs and BTB (blue) . TNF-α administration will decrease occludin and ZO-1 via the p38 MAPK pathway but also increase ICAM-1 via the JNK pathway, thus regulating the AJ and TJ dynamics (purple). FGF-2 activates the ERK pathway to stimulate GDNF expression, thus enhancing SSCs self-renewal (green)

Automatic matches of the figure's words to Homo sapiens gene names (unchecked): TGFBR1, TAB1, CD2AP, RHO, CDC42
